LRRC37A6P (Homo sapiens): relations recorded in Comparative Toxicogenomics Database

LRRC37A6P is affected by malathion [PMID 37047231]; picene [PMID 32251684]; silicon dioxide [PMID 34973136]; sunitinib [PMID 31533062].